Selplg: innate immunity interactions
Curated in InnateDB. Organism: Mus musculus.

- Selplg interacts with Siglec1 (physical association). pull down, T cell, T-lymphoma cell line, PMID 11238599